Uridine32-in-tRNA (cpd28316) in ModelSEED biochemistry

formula C9H10N2O12P2R2, charge -2; SMILES *OP(=O)([O-])OC[C@H]1O[C@@H](n2ccc(=O)[nH]c2=O)[C@H](O)[C@@H]1OP(=O)([O-])O*

Synonyms: a tRNA uridine32; a uridine32 in tRNA; uridine(32) in tRNA

MetaCyc Uridine32-in-tRNA

Consumed in:
- S-Adenosyl-L-methionine + Uridine32-in-tRNA <=> S-Adenosyl-homocysteine + H+ + 2-O-Methyluridine32-tRNA (rxn22202, EC 2.1.1.200)
- Uridine32-in-tRNA <=> tRNA-pseudouridine32 (rxn46946, EC 5.4.99.28)
- Uridine32-in-tRNA <=> pseudouridine(32) in tRNA (rxn51556)
- S-Adenosyl-L-methionine + Uridine32-in-tRNA <=> S-Adenosyl-homocysteine + H+ + 2'-O-methyluridine(32) in tRNA (rxn51628)